# zinc metalloprotease ZmpB
KEGG ortholog K08643
Symbol: zmpB
EC: 3.4.24.-

[Functional classification]
* KEGG Orthology (KO) > Brite Hierarchies > Protein families: metabolism > Peptidases and inhibitors
* Peptidases and inhibitors > Metallo peptidases > Family M26

[References]
* Berge M et al. The puzzle of zmpB and extensive chain formation, autolysis defect and non-translocation of choline-binding proteins in Streptococcus pneumoniae. Mol Microbiol 39:1651-60 (2001) PMID:11260480
